RHEA:47736: cytidine(1404) in 16S rRNA + S-adenosyl-L-methionine = 5-methylcytidine(1404) in 16S rRNA + S-adenosyl-L-homocysteine + H(+)

Left side:
- cytidine(1404) in 16S rRNA: GENERIC:11894; reactive part CMP residue (CHEBI:82748, position 1404)
- S-adenosyl-L-methionine [S-adenosyl-L-methionine zwitterion]: CHEBI:59789; formula C15H23N6O5S, charge 1; SMILES C[S+](CC[C@H]([NH3+])C(=O)[O-])C[C@H]1O[C@@H](n2cnc3c(N)ncnc32)[C@H](O)[C@@H]1O
Right side:
- 5-methylcytidine(1404) in 16S rRNA: GENERIC:11895; reactive part 5-methylcytidine 5'-phosphate residue (CHEBI:74483, position 1404)
- S-adenosyl-L-homocysteine [S-adenosyl-L-homocysteine zwitterion]: CHEBI:57856; formula C14H20N6O5S, charge 0; SMILES Nc1ncnc2c1ncn2[C@@H]1O[C@H](CSCC[C@H]([NH3+])C(=O)[O-])[C@@H](O)[C@H]1O
- H(+) [hydron]: CHEBI:15378; formula H, charge 1; SMILES [H+]
Reaction SMILES (left to right): *O[C@H]1[C@@H](O)[C@H](N2C=CC(N)=NC2=O)O[C@@H]1COP(*)(=O)[O-].C[S+](CC[C@H]([NH3+])C(=O)[O-])C[C@H]1O[C@@H](N2C=NC3=C2N=CN=C3N)[C@H](O)[C@@H]1O>>*O[C@H]1[C@@H](O)[C@H](N2C=C(C)C(N)=NC2=O)O[C@@H]1COP(*)(=O)[O-].NC1=NC=NC2=C1N=CN2[C@@H]1O[C@H](CSCC[C@H]([NH3+])C(=O)[O-])[C@@H](O)[C@H]1O.[H+]
Status: approved, chemically balanced.
Specific form of: a cytidine in rRNA + S-adenosyl-L-methionine = a 5-methylcytidine in rRNA + S-adenosyl-L-homocysteine + H(+) (RHEA:61484)

Enzymes curated in Swiss-Prot (1 proteins, 1 organisms):
- Thermus thermophilus (strain ATCC 27634 / DSM 579 / HB8): rsmF, Ribosomal RNA small subunit methyltransferase F (Q5SII2; experimental; PMID:20558545)

Literature: PMID:20558545
